EC 1.14.13.214: (-)-4'-demethyl-deoxypodophyllotoxin 4-hydroxylase (BRENDA)
Class: Oxidoreductases > Acting on paired donors, with incorporation or reduction of molecular oxygen > With NADH or NADPH as one donor, and incorporation of one atom of oxygen into the other donor
transferred to EC 1.14.14.132